Target: LIME1
Organism: Homo sapiens
Identifier: Q9H400
Protein name: Lck-interacting transmembrane adapter 1

Regulation collected from pathway and interaction resources:
LCK (Tyrosine-protein kinase Lck) activates LIME1 [HPRD, NetPath, PhosphoPoint, SPIKE, Wang; PMID 14610044]
LYN (Tyrosine-protein kinase Lyn) activates LIME1 [HPRD, PhosphoPoint, SPIKE, Wang; PMID 16249387]
Binding partners, no direction known: GRB2 [HPRD, NetPath, SPIKE, Wang; PMID 16249387]; PIK3R1 [NetPath, Wang; PMID 16249387]; PIK3R2 [NetPath, Wang; PMID 16249387]; PLCG2 [HPRD, NetPath, SPIKE, Wang; PMID 16249387]

Intercellular roles and location: ecm, intracellular, plasma membrane, plasma membrane transmembrane, transmembrane
NetPath pathways: B cell receptor (BCR); T Cell Receptor (TCR)